rhto: Reactions with no subsystem (part 8 of 20)
Organism: Rhodotorula toruloides
2946 reactions and 324 genes.

1134. diglyceride (1-16:0, 2-18:1) transport, ER membrane-Golgi membrane (r_3793)
   diglyceride (1-16:0, 2-18:1) [endoplasmic reticulum membrane] <=> diglyceride (1-16:0, 2-18:1) [Golgi membrane]
   Note: Modeling reaction required for intercellular transport, gene unknown

1135. IPC synthase (PI (1-16:1, 2-18:1) ceramide-2' (C24)) (r_3449), EC 2.-.-.-
   ceramide-2' (C24) [Golgi] + 1-phosphatidyl-1D-myo-inositol (1-16:1, 2-18:1) [Golgi membrane] => inositol-P-ceramide B' (C24) [Golgi] + diglyceride (1-16:1, 2-18:1) [Golgi membrane]
   Genes: RHTO_02119 and RHTO_06200
   Note: Included by getModelFromHomology

1136. diglyceride (1-16:1, 2-18:1) transport, ER membrane-Golgi membrane (r_3794)
   diglyceride (1-16:1, 2-18:1) [endoplasmic reticulum membrane] <=> diglyceride (1-16:1, 2-18:1) [Golgi membrane]
   Note: Modeling reaction required for intercellular transport, gene unknown

1137. IPC synthase (PI (1-18:0, 2-18:1) ceramide-2' (C24)) (r_3450), EC 2.-.-.-
   ceramide-2' (C24) [Golgi] + 1-phosphatidyl-1D-myo-inositol (1-18:0, 2-18:1) [Golgi membrane] => inositol-P-ceramide B' (C24) [Golgi] + diglyceride (1-18:0, 2-18:1) [Golgi membrane]
   Genes: RHTO_02119 and RHTO_06200
   Note: Included by getModelFromHomology

1138. diglyceride (1-18:0, 2-18:1) transport, ER membrane-Golgi membrane (r_3795)
   diglyceride (1-18:0, 2-18:1) [endoplasmic reticulum membrane] <=> diglyceride (1-18:0, 2-18:1) [Golgi membrane]
   Note: Modeling reaction required for intercellular transport, gene unknown

1139. IPC synthase (PI (1-18:1, 2-18:1) ceramide-2' (C24)) (r_3451), EC 2.-.-.-
   ceramide-2' (C24) [Golgi] + 1-phosphatidyl-1D-myo-inositol (1-18:1, 2-18:1) [Golgi membrane] => inositol-P-ceramide B' (C24) [Golgi] + diglyceride (1-18:1, 2-18:1) [Golgi membrane]
   Genes: RHTO_02119 and RHTO_06200
   Note: Included by getModelFromHomology

1140. diglyceride (1-18:1, 2-18:1) transport, ER membrane-Golgi membrane (r_3796)
   diglyceride (1-18:1, 2-18:1) [endoplasmic reticulum membrane] <=> diglyceride (1-18:1, 2-18:1) [Golgi membrane]
   Note: Modeling reaction required for intercellular transport, gene unknown

1141. ceramide-2' (C24) [Golgi] SLIME rxn (r_4070)
   ceramide-2' (C24) [Golgi] => 0.66814 ceramide backbone [Golgi] + 0.28448 C18:0 chain [cytoplasm] + 0.36864 C24:0 chain [cytoplasm]
   Note: SLIME reaction

1142. ceramide transport (r_4051)
   ceramide backbone [Golgi] => ceramide backbone [cytoplasm]
   Note: Modeling reaction required for intercellular transport, gene unknown

1143. ceramide transport (r_1677)
   ceramide-2 (C24) [Golgi] <=> ceramide-2 (C24) [endoplasmic reticulum]
   Note: Modeling reaction required for intercellular transport, gene unknown

1144. ceramide-3 synthase (24C) (r_0267), EC 1.-.-.-
   ceramide-2 (C24) + H+ + NADPH + oxygen => ceramide-3 (C24) + H2O + NADP(+)  (endoplasmic reticulum)
   Genes: RHTO_04128
   Note: Included by getModelFromHomology

1145. ceramide-4 synthase (24C) (r_0269), EC 1.-.-.-
   ceramide-3 (C24) + H+ + NADPH + oxygen => ceramide-4 (C24) + H2O + NADP(+)  (endoplasmic reticulum)
   Genes: RHTO_04128
   Note: Included by getModelFromHomology

1146. ceramide transport (r_1678)
   ceramide-4 (C24) [Golgi] <=> ceramide-4 (C24) [endoplasmic reticulum]
   Note: Modeling reaction required for intercellular transport, gene unknown

1147. ceramide-3 (Phytosphingosine:n-C24:0OH) transport (r_1123)
   ceramide-3 (C24) [endoplasmic reticulum] <=> ceramide-3 (C24) [Golgi]
   Note: Modeling reaction required for intercellular transport, gene unknown

1148. IPC synthase (PI (1-16:0, 2-16:1) ceramide-3 (C24)) (r_3476), EC 2.-.-.-
   ceramide-3 (C24) [Golgi] + 1-phosphatidyl-1D-myo-inositol (1-16:0, 2-16:1) [Golgi membrane] => inositol-P-ceramide C (C24) [Golgi] + diglyceride (1-16:0, 2-16:1) [Golgi membrane]
   Genes: RHTO_02119 and RHTO_06200
   Note: Included by getModelFromHomology

1149. inositol-P-ceramide C (C24) [Golgi] SLIME rxn (r_1451)
   inositol-P-ceramide C (C24) [Golgi] => 0.92626 inositol-P-ceramide backbone [Golgi] + 0.28448 C18:0 chain [cytoplasm] + 0.36864 C24:0 chain [cytoplasm]
   Note: SLIME reaction

1150. IPC transport (r_1854)
   inositol-P-ceramide C (C24) [Golgi] <=> inositol-P-ceramide C (C24) [endoplasmic reticulum]
   Note: Modeling reaction required for intercellular transport, gene unknown

1151. IPC synthase (PI (1-16:1, 2-16:1) ceramide-3 (C24)) (r_3477), EC 2.-.-.-
   ceramide-3 (C24) [Golgi] + 1-phosphatidyl-1D-myo-inositol (1-16:1, 2-16:1) [Golgi membrane] => inositol-P-ceramide C (C24) [Golgi] + diglyceride (1-16:1, 2-16:1) [Golgi membrane]
   Genes: RHTO_02119 and RHTO_06200
   Note: Included by getModelFromHomology

1152. IPC synthase (PI (1-18:0, 2-16:1) ceramide-3 (C24)) (r_3478), EC 2.-.-.-
   ceramide-3 (C24) [Golgi] + 1-phosphatidyl-1D-myo-inositol (1-18:0, 2-16:1) [Golgi membrane] => inositol-P-ceramide C (C24) [Golgi] + diglyceride (1-18:0, 2-16:1) [Golgi membrane]
   Genes: RHTO_02119 and RHTO_06200
   Note: Included by getModelFromHomology

1153. IPC synthase (PI (1-18:1, 2-16:1) ceramide-3 (C24)) (r_3479), EC 2.-.-.-
   ceramide-3 (C24) [Golgi] + 1-phosphatidyl-1D-myo-inositol (1-18:1, 2-16:1) [Golgi membrane] => inositol-P-ceramide C (C24) [Golgi] + diglyceride (1-18:1, 2-16:1) [Golgi membrane]
   Genes: RHTO_02119 and RHTO_06200
   Note: Included by getModelFromHomology

1154. IPC synthase (PI (1-16:0, 2-18:1) ceramide-3 (C24)) (r_3480), EC 2.-.-.-
   ceramide-3 (C24) [Golgi] + 1-phosphatidyl-1D-myo-inositol (1-16:0, 2-18:1) [Golgi membrane] => inositol-P-ceramide C (C24) [Golgi] + diglyceride (1-16:0, 2-18:1) [Golgi membrane]
   Genes: RHTO_02119 and RHTO_06200
   Note: Included by getModelFromHomology

1155. IPC synthase (PI (1-16:1, 2-18:1) ceramide-3 (C24)) (r_3481), EC 2.-.-.-
   ceramide-3 (C24) [Golgi] + 1-phosphatidyl-1D-myo-inositol (1-16:1, 2-18:1) [Golgi membrane] => inositol-P-ceramide C (C24) [Golgi] + diglyceride (1-16:1, 2-18:1) [Golgi membrane]
   Genes: RHTO_02119 and RHTO_06200
   Note: Included by getModelFromHomology

1156. IPC synthase (PI (1-18:0, 2-18:1) ceramide-3 (C24)) (r_3482), EC 2.-.-.-
   ceramide-3 (C24) [Golgi] + 1-phosphatidyl-1D-myo-inositol (1-18:0, 2-18:1) [Golgi membrane] => inositol-P-ceramide C (C24) [Golgi] + diglyceride (1-18:0, 2-18:1) [Golgi membrane]
   Genes: RHTO_02119 and RHTO_06200
   Note: Included by getModelFromHomology

1157. IPC synthase (PI (1-18:1, 2-18:1) ceramide-3 (C24)) (r_3483), EC 2.-.-.-
   ceramide-3 (C24) [Golgi] + 1-phosphatidyl-1D-myo-inositol (1-18:1, 2-18:1) [Golgi membrane] => inositol-P-ceramide C (C24) [Golgi] + diglyceride (1-18:1, 2-18:1) [Golgi membrane]
   Genes: RHTO_02119 and RHTO_06200
   Note: Included by getModelFromHomology

1158. ceramide-3 (C24) [Golgi] SLIME rxn (r_4072)
   ceramide-3 (C24) [Golgi] => 0.68414 ceramide backbone [Golgi] + 0.28448 C18:0 chain [cytoplasm] + 0.36864 C24:0 chain [cytoplasm]
   Note: SLIME reaction

1159. ceramide transport (r_1679)
   ceramide-1 (C26) [Golgi] <=> ceramide-1 (C26) [endoplasmic reticulum]
   Note: Modeling reaction required for intercellular transport, gene unknown

1160. ceramide-1 hydroxylase (26C) (r_0262), EC 1.-.-.-
   ceramide-1 (C26) + H+ + NADPH + oxygen => ceramide-2' (C26) + H2O + NADP(+)  (endoplasmic reticulum)
   Genes: RHTO_04128
   Note: Included by getModelFromHomology

1161. ceramide-2' (sphinganine:n-C26:0OH) transport (r_1122)
   ceramide-2' (C26) [endoplasmic reticulum] <=> ceramide-2' (C26) [Golgi]
   Note: Modeling reaction required for intercellular transport, gene unknown

1162. IPC synthase (PI (1-16:0, 2-16:1) ceramide-2' (C26)) (r_3452), EC 2.-.-.-
   ceramide-2' (C26) [Golgi] + 1-phosphatidyl-1D-myo-inositol (1-16:0, 2-16:1) [Golgi membrane] => inositol-P-ceramide B' (C26) [Golgi] + diglyceride (1-16:0, 2-16:1) [Golgi membrane]
   Genes: RHTO_02119 and RHTO_06200
   Note: Included by getModelFromHomology

1163. inositol-P-ceramide B' (C26) [Golgi] SLIME rxn (r_1450)
   inositol-P-ceramide B' (C26) [Golgi] => 0.93832 inositol-P-ceramide backbone [Golgi] + 0.28448 C18:0 chain [cytoplasm] + 0.3967 C26:0 chain [cytoplasm]
   Note: SLIME reaction

1164. IPC transport (r_1858)
   inositol-P-ceramide B' (C26) [Golgi] <=> inositol-P-ceramide B' (C26) [endoplasmic reticulum]
   Note: Modeling reaction required for intercellular transport, gene unknown

1165. IPC synthase (PI (1-16:1, 2-16:1) ceramide-2' (C26)) (r_3453), EC 2.-.-.-
   ceramide-2' (C26) [Golgi] + 1-phosphatidyl-1D-myo-inositol (1-16:1, 2-16:1) [Golgi membrane] => inositol-P-ceramide B' (C26) [Golgi] + diglyceride (1-16:1, 2-16:1) [Golgi membrane]
   Genes: RHTO_02119 and RHTO_06200
   Note: Included by getModelFromHomology

1166. IPC synthase (PI (1-18:0, 2-16:1) ceramide-2' (C26)) (r_3454), EC 2.-.-.-
   ceramide-2' (C26) [Golgi] + 1-phosphatidyl-1D-myo-inositol (1-18:0, 2-16:1) [Golgi membrane] => inositol-P-ceramide B' (C26) [Golgi] + diglyceride (1-18:0, 2-16:1) [Golgi membrane]
   Genes: RHTO_02119 and RHTO_06200
   Note: Included by getModelFromHomology

1167. IPC synthase (PI (1-18:1, 2-16:1) ceramide-2' (C26)) (r_3455), EC 2.-.-.-
   ceramide-2' (C26) [Golgi] + 1-phosphatidyl-1D-myo-inositol (1-18:1, 2-16:1) [Golgi membrane] => inositol-P-ceramide B' (C26) [Golgi] + diglyceride (1-18:1, 2-16:1) [Golgi membrane]
   Genes: RHTO_02119 and RHTO_06200
   Note: Included by getModelFromHomology

1168. IPC synthase (PI (1-16:0, 2-18:1) ceramide-2' (C26)) (r_3456), EC 2.-.-.-
   ceramide-2' (C26) [Golgi] + 1-phosphatidyl-1D-myo-inositol (1-16:0, 2-18:1) [Golgi membrane] => inositol-P-ceramide B' (C26) [Golgi] + diglyceride (1-16:0, 2-18:1) [Golgi membrane]
   Genes: RHTO_02119 and RHTO_06200
   Note: Included by getModelFromHomology

1169. IPC synthase (PI (1-16:1, 2-18:1) ceramide-2' (C26)) (r_3457), EC 2.-.-.-
   ceramide-2' (C26) [Golgi] + 1-phosphatidyl-1D-myo-inositol (1-16:1, 2-18:1) [Golgi membrane] => inositol-P-ceramide B' (C26) [Golgi] + diglyceride (1-16:1, 2-18:1) [Golgi membrane]
   Genes: RHTO_02119 and RHTO_06200
   Note: Included by getModelFromHomology

1170. IPC synthase (PI (1-18:0, 2-18:1) ceramide-2' (C26)) (r_3458), EC 2.-.-.-
   ceramide-2' (C26) [Golgi] + 1-phosphatidyl-1D-myo-inositol (1-18:0, 2-18:1) [Golgi membrane] => inositol-P-ceramide B' (C26) [Golgi] + diglyceride (1-18:0, 2-18:1) [Golgi membrane]
   Genes: RHTO_02119 and RHTO_06200
   Note: Included by getModelFromHomology

1171. IPC synthase (PI (1-18:1, 2-18:1) ceramide-2' (C26)) (r_3459), EC 2.-.-.-
   ceramide-2' (C26) [Golgi] + 1-phosphatidyl-1D-myo-inositol (1-18:1, 2-18:1) [Golgi membrane] => inositol-P-ceramide B' (C26) [Golgi] + diglyceride (1-18:1, 2-18:1) [Golgi membrane]
   Genes: RHTO_02119 and RHTO_06200
   Note: Included by getModelFromHomology

1172. ceramide-2' (C26) [Golgi] SLIME rxn (r_4071)
   ceramide-2' (C26) [Golgi] => 0.6962 ceramide backbone [Golgi] + 0.28448 C18:0 chain [cytoplasm] + 0.3967 C26:0 chain [cytoplasm]
   Note: SLIME reaction

1173. ceramide transport (r_1680)
   ceramide-2 (C26) [Golgi] <=> ceramide-2 (C26) [endoplasmic reticulum]
   Note: Modeling reaction required for intercellular transport, gene unknown

1174. ceramide-3 synthase (26C) (r_0268), EC 1.-.-.-
   ceramide-2 (C26) + H+ + NADPH + oxygen => ceramide-3 (C26) + H2O + NADP(+)  (endoplasmic reticulum)
   Genes: RHTO_04128
   Note: Included by getModelFromHomology

1175. ceramide-4 synthase (26C) (r_0270), EC 1.-.-.-
   ceramide-3 (C26) + H+ + NADPH + oxygen => ceramide-4 (C26) + H2O + NADP(+)  (endoplasmic reticulum)
   Genes: RHTO_04128
   Note: Included by getModelFromHomology

1176. ceramide transport (r_1681)
   ceramide-4 (C26) [Golgi] <=> ceramide-4 (C26) [endoplasmic reticulum]
   Note: Modeling reaction required for intercellular transport, gene unknown

1177. ceramide-3 (Phytosphingosine:n-C26:0OH) transport (r_1124)
   ceramide-3 (C26) [endoplasmic reticulum] <=> ceramide-3 (C26) [Golgi]
   Note: Modeling reaction required for intercellular transport, gene unknown

1178. IPC synthase (PI (1-16:0, 2-16:1) ceramide-3 (C26)) (r_3484), EC 2.-.-.-
   ceramide-3 (C26) [Golgi] + 1-phosphatidyl-1D-myo-inositol (1-16:0, 2-16:1) [Golgi membrane] => inositol-P-ceramide C (C26) [Golgi] + diglyceride (1-16:0, 2-16:1) [Golgi membrane]
   Genes: RHTO_02119 and RHTO_06200
   Note: Included by getModelFromHomology

1179. inositol-P-ceramide C (C26) [Golgi] SLIME rxn (r_1452)
   inositol-P-ceramide C (C26) [Golgi] => 0.95432 inositol-P-ceramide backbone [Golgi] + 0.28448 C18:0 chain [cytoplasm] + 0.3967 C26:0 chain [cytoplasm]
   Note: SLIME reaction

1180. IPC transport (r_1859)
   inositol-P-ceramide C (C26) [Golgi] <=> inositol-P-ceramide C (C26) [endoplasmic reticulum]
   Note: Modeling reaction required for intercellular transport, gene unknown

1181. IPC synthase (PI (1-16:1, 2-16:1) ceramide-3 (C26)) (r_3485), EC 2.-.-.-
   ceramide-3 (C26) [Golgi] + 1-phosphatidyl-1D-myo-inositol (1-16:1, 2-16:1) [Golgi membrane] => inositol-P-ceramide C (C26) [Golgi] + diglyceride (1-16:1, 2-16:1) [Golgi membrane]
   Genes: RHTO_02119 and RHTO_06200
   Note: Included by getModelFromHomology

1182. IPC synthase (PI (1-18:0, 2-16:1) ceramide-3 (C26)) (r_3486), EC 2.-.-.-
   ceramide-3 (C26) [Golgi] + 1-phosphatidyl-1D-myo-inositol (1-18:0, 2-16:1) [Golgi membrane] => inositol-P-ceramide C (C26) [Golgi] + diglyceride (1-18:0, 2-16:1) [Golgi membrane]
   Genes: RHTO_02119 and RHTO_06200
   Note: Included by getModelFromHomology

1183. IPC synthase (PI (1-18:1, 2-16:1) ceramide-3 (C26)) (r_3487), EC 2.-.-.-
   ceramide-3 (C26) [Golgi] + 1-phosphatidyl-1D-myo-inositol (1-18:1, 2-16:1) [Golgi membrane] => inositol-P-ceramide C (C26) [Golgi] + diglyceride (1-18:1, 2-16:1) [Golgi membrane]
   Genes: RHTO_02119 and RHTO_06200
   Note: Included by getModelFromHomology

1184. IPC synthase (PI (1-16:0, 2-18:1) ceramide-3 (C26)) (r_3488), EC 2.-.-.-
   ceramide-3 (C26) [Golgi] + 1-phosphatidyl-1D-myo-inositol (1-16:0, 2-18:1) [Golgi membrane] => inositol-P-ceramide C (C26) [Golgi] + diglyceride (1-16:0, 2-18:1) [Golgi membrane]
   Genes: RHTO_02119 and RHTO_06200
   Note: Included by getModelFromHomology

1185. IPC synthase (PI (1-16:1, 2-18:1) ceramide-3 (C26)) (r_3489), EC 2.-.-.-
   ceramide-3 (C26) [Golgi] + 1-phosphatidyl-1D-myo-inositol (1-16:1, 2-18:1) [Golgi membrane] => inositol-P-ceramide C (C26) [Golgi] + diglyceride (1-16:1, 2-18:1) [Golgi membrane]
   Genes: RHTO_02119 and RHTO_06200
   Note: Included by getModelFromHomology

1186. IPC synthase (PI (1-18:0, 2-18:1) ceramide-3 (C26)) (r_3490), EC 2.-.-.-
   ceramide-3 (C26) [Golgi] + 1-phosphatidyl-1D-myo-inositol (1-18:0, 2-18:1) [Golgi membrane] => inositol-P-ceramide C (C26) [Golgi] + diglyceride (1-18:0, 2-18:1) [Golgi membrane]
   Genes: RHTO_02119 and RHTO_06200
   Note: Included by getModelFromHomology

1187. IPC synthase (PI (1-18:1, 2-18:1) ceramide-3 (C26)) (r_3491), EC 2.-.-.-
   ceramide-3 (C26) [Golgi] + 1-phosphatidyl-1D-myo-inositol (1-18:1, 2-18:1) [Golgi membrane] => inositol-P-ceramide C (C26) [Golgi] + diglyceride (1-18:1, 2-18:1) [Golgi membrane]
   Genes: RHTO_02119 and RHTO_06200
   Note: Included by getModelFromHomology

1188. ceramide-3 (C26) [Golgi] SLIME rxn (r_4073)
   ceramide-3 (C26) [Golgi] => 0.71219 ceramide backbone [Golgi] + 0.28448 C18:0 chain [cytoplasm] + 0.3967 C26:0 chain [cytoplasm]
   Note: SLIME reaction

1189. CO2 transport (r_1691)
   CO2 [cytoplasm] <=> CO2 [endoplasmic reticulum]
   Note: Modeling reaction required for intercellular transport, gene unknown

1190. CO2 transport (r_1694)
   CO2 [nucleus] <=> CO2 [cytoplasm]
   Note: Modeling reaction required for intercellular transport, gene unknown

1191. CO2 transport (r_1695)
   CO2 [cytoplasm] <=> CO2 [peroxisome]
   Note: Modeling reaction required for intercellular transport, gene unknown

1192. CO2 transport (r_1696)
   CO2 [cytoplasm] <=> CO2 [mitochondrion]
   Note: Modeling reaction required for intercellular transport, gene unknown

1193. CO2 transport (r_1697)
   CO2 [cytoplasm] <=> CO2 [extracellular]
   Note: Modeling reaction required for intercellular transport, gene unknown

1194. coenzyme A transport (r_1698)
   CoA [cytoplasm] <=> CoA [endoplasmic reticulum]
   Note: Modeling reaction required for intercellular transport, gene unknown

1195. coenzyme A transport (r_1699)
   CoA [cytoplasm] <=> CoA [nucleus]
   Note: Modeling reaction required for intercellular transport, gene unknown

1196. coenzyme A transport (r_1700)
   CoA [peroxisome] <=> CoA [cytoplasm]
   Note: Modeling reaction required for intercellular transport, gene unknown

1197. cytidylate kinase (CMP) (r_1703)
   ATP + CMP => ADP + CDP  (cytoplasm)
   Genes: RHTO_06216
   Note: Identified from homology to Yarrowia lipolytica

1198. CDP transport (r_1675)
   CDP [cytoplasm] <=> CDP [nucleus]
   Note: Modeling reaction required for intercellular transport, gene unknown

1199. cytidylate kinase (dCMP) (r_1704)
   ATP + dCMP <=> ADP + dCDP  (cytoplasm)
   Genes: RHTO_06216
   Note: Identified from homology to Yarrowia lipolytica

1200. dCDP transport (r_1721)
   dCDP [cytoplasm] <=> dCDP [nucleus]
   Note: Modeling reaction required for intercellular transport, gene unknown

1201. D-arabinose transport (r_1707)
   D-arabinose [extracellular] <=> D-arabinose [cytoplasm]
   Note: Modeling reaction required for intercellular transport, gene unknown

1202. D-arabinose 1-dehydrogenase (NAD) (r_0320), EC 1.1.1.116
   D-arabinose + NAD => D-arabinono-1,4-lactone + H+ + NADH  (cytoplasm)
   Genes: RHTO_05579
   Note: Included by getModelFromHomology

1203. D-erythrose 4-phosphate transport (r_1708)
   D-erythrose 4-phosphate [cytoplasm] <=> D-erythrose 4-phosphate [mitochondrion]
   Note: Modeling reaction required for intercellular transport, gene unknown

1204. D-glucosamine 6-phosphate uniport (r_1713)
   alpha-D-glucosamine 6-phosphate [extracellular] <=> alpha-D-glucosamine 6-phosphate [cytoplasm]
   Note: Modeling reaction required for intercellular transport, gene unknown

1205. D-sorbitol transport (r_1717)
   D-glucitol [extracellular] <=> D-glucitol [cytoplasm]
   Note: Modeling reaction required for intercellular transport, gene unknown

1206. D-xylose transport (r_1719)
   D-xylose [extracellular] <=> D-xylose [cytoplasm]
   Note: Modeling reaction required for intercellular transport, gene unknown

1207. deamino-NAD+ diffusion (r_1726)
   deamido-NAD(+) [cytoplasm] <=> deamido-NAD(+) [nucleus]
   Note: Modeling reaction required for intercellular transport, gene unknown

1208. deoxyadenosine transport (r_1728)
   2'-deoxyadenosine [extracellular] => 2'-deoxyadenosine [cytoplasm]
   Note: Modeling reaction required for intercellular transport, gene unknown

1209. deoxyinosine transport (r_1733)
   2'-deoxyinosine [extracellular] => 2'-deoxyinosine [cytoplasm]
   Note: Modeling reaction required for intercellular transport, gene unknown

1210. dGDP transport (r_1737)
   dGDP [cytoplasm] <=> dGDP [nucleus]
   Note: Modeling reaction required for intercellular transport, gene unknown

1211. dihydrofolate transport (r_1743)
   dihydrofolic acid [cytoplasm] <=> dihydrofolic acid [mitochondrion]
   Note: Modeling reaction required for intercellular transport, gene unknown

1212. dihydropteroate transport (r_1745)
   7,8-dihydropteroate [cytoplasm] <=> 7,8-dihydropteroate [mitochondrion]
   Note: Modeling reaction required for intercellular transport, gene unknown

1213. dihydroxyacetone phosphate transport (r_1746)
   dihydroxyacetone phosphate [mitochondrion] <=> dihydroxyacetone phosphate [cytoplasm]
   Note: Modeling reaction required for intercellular transport, gene unknown

1214. dihydroxyacetone phosphate transport, cytoplasm-ER membrane (r_3535)
   dihydroxyacetone phosphate [cytoplasm] <=> dihydroxyacetone phosphate [endoplasmic reticulum membrane]
   Note: Modeling reaction required for intercellular transport, gene unknown

1215. dihydroxyacetone phosphate transport, cytoplasm-lipid particle (r_3582)
   dihydroxyacetone phosphate [cytoplasm] <=> dihydroxyacetone phosphate [lipid particle]
   Note: Modeling reaction required for intercellular transport, gene unknown

1216. diphosphate transport (r_1747)
   diphosphate [cytoplasm] <=> diphosphate [peroxisome]
   Note: Modeling reaction required for intercellular transport, gene unknown

1217. dolichol phosphate transport (r_1748)
   dolichyl phosphate [cytoplasm] <=> dolichyl phosphate [endoplasmic reticulum]
   Note: Modeling reaction required for intercellular transport, gene unknown

1218. UDP-N-acetyl-D-glucosamine:dolichyl-phosphate N-acetyl-D-glucosamine phosphotransferase (r_4170), EC 2.7.8.15
   dolichyl phosphate + UDP-N-acetyl-alpha-D-glucosamine <=> N-Acetyl-D-glucosaminyldiphosphodolichol + UMP  (endoplasmic reticulum)
   Genes: RHTO_05521
   Note: Included by getModelFromHomology

1219. Alpha-1,2-mannosyltransferase ALG9 (EC 2.4.1.259) (EC 2.4.1.261) (Asparagine-linked glycosylation protein 9) (Dol-P-Man:Man(6)GlcNAc(2)-PP-Dol alpha-1,2-mannosyltransferase) (Dol-P-Man:Man(8)GlcNAc(2)-PP-Dol alpha-1,2-mannosyltransferase) (r_4313)
   dolichyl D-mannosyl phosphate + G10595 <=> dolichyl phosphate + H+ + G10596  (endoplasmic reticulum)
   Genes: RHTO_00321
   Note: Included by getModelFromHomology

1220. Alpha-1,2-mannosyltransferase ALG9 (EC 2.4.1.259) (EC 2.4.1.261) (Asparagine-linked glycosylation protein 9) (Dol-P-Man:Man(6)GlcNAc(2)-PP-Dol alpha-1,2-mannosyltransferase) (Dol-P-Man:Man(8)GlcNAc(2)-PP-Dol alpha-1,2-mannosyltransferase) (r_4314)
   dolichyl D-mannosyl phosphate + G10597 <=> dolichyl phosphate + G00007  (endoplasmic reticulum)
   Genes: RHTO_00321
   Note: Included by getModelFromHomology

1221. Dol-P-Man:Man(7)GlcNAc(2)-PP-Dol alpha-1,6-mannosyltransferase (EC 2.4.1.260) (Asparagine-linked glycosylation protein 12) (Dolichyl-P-Man:Man(7)GlcNAc(2)-PP-dolichyl-alpha-1,6-mannosyltransferase) (Extracellular mutant protein 39) (Mannosyltransferase ALG12) (r_4316)
   dolichyl D-mannosyl phosphate + G10596 <=> dolichyl phosphate + G10597  (endoplasmic reticulum)
   Genes: RHTO_05449
   Note: Included by getModelFromHomology

1222. dolichyl beta-D-glucosyl phosphate:D-Man-alpha-(1->2)-D-Man-alpha-(1->2)-D-Man-alpha-(1->3)-[D-Man-alpha-(1->2)-D-Man-alpha-(1->3)-[D-Man-alpha-(1->2)-D-Man-alpha-(1->6)]-D-Man-alpha-(1->6)]-D-Man-beta-(1->4)-D-GlcNAc-beta-(1->4)-D-GlcNAc-diphosphodolichol alpha-1,3-glucosyltransferase (r_4320), EC 2.4.1.267
   Dolichyl beta-D-glucosyl phosphate + G00007 <=> dolichyl phosphate + H+ + G10598  (endoplasmic reticulum)
   Genes: RHTO_07577
   Note: Included by getModelFromHomology

1223. dolichyl beta-D-glucosyl phosphate:D-Glc-alpha-(1->3)-D-Man-alpha-(1->2)-D-Man-alpha-(1->2)-D-Man-alpha-(1->3)-[D-Man-alpha-(1->2)-D-Man-alpha-(1->3)-[D-Man-alpha-(1->2)-D-Man-alpha-(1->6)]-D-Man-alpha-(1->6)]-D-Man-beta-(1->4)-D-GlcNAc-beta-(1->4)-D-GlcNAc-diphosphodolichol alpha-1,3-glucosyltransferase (r_4321), EC 2.4.1.265
   Dolichyl beta-D-glucosyl phosphate + G10598 <=> dolichyl phosphate + H+ + G10599  (endoplasmic reticulum)
   Genes: RHTO_02439
   Note: Included by getModelFromHomology

1224. UDPglucose:dolichyl-phosphate beta-D-glucosyltransferase (r_4328), EC 2.4.1.117
   dolichyl phosphate + UDP-D-glucose <=> UDP + Dolichyl beta-D-glucosyl phosphate  (endoplasmic reticulum)
   Genes: RHTO_00715
   Note: Included by getModelFromHomology

1225. dTTP uniport (r_1750)
   dTTP [extracellular] <=> dTTP [cytoplasm]
   Note: Modeling reaction required for intercellular transport, gene unknown

1226. dTTP diphosphohydrolase (r_4268), EC 3.6.1.9
   dTTP + H2O => diphosphate + dTMP + H+  (cytoplasm)
   Genes: RHTO_07202
   Note: Included by getModelFromHomology

1227. dUDP diffusion (r_1751)
   dUDP [cytoplasm] <=> dUDP [nucleus]
   Note: Modeling reaction required for intercellular transport, gene unknown

1228. dUMP transport (r_1752)
   dUMP [cytoplasm] <=> dUMP [nucleus]
   Note: Modeling reaction required for intercellular transport, gene unknown

1229. farnesyl diphosphate transport (r_1766)
   farnesyl diphosphate [cytoplasm] <=> farnesyl diphosphate [mitochondrion]
   Note: Modeling reaction required for intercellular transport, gene unknown

1230. myristate (n-C14:0) transport (r_1777)
   myristate [extracellular] <=> myristate [cytoplasm]
   Note: Modeling reaction required for intercellular transport, gene unknown

1231. fatty acid transport (r_1772)
   myristate [cytoplasm] <=> myristate [peroxisome]
   Note: Modeling reaction required for intercellular transport, gene unknown

1232. myristate transport, cytoplasm-ER membrane (r_3509)
   myristate [cytoplasm] <=> myristate [endoplasmic reticulum membrane]
   Note: Modeling reaction required for intercellular transport, gene unknown

1233. myristate transport, ER membrane-lipid particle (r_3682)
   myristate [endoplasmic reticulum membrane] <=> myristate [lipid particle]
   Note: Modeling reaction required for intercellular transport, gene unknown

1234. FMN adenylyltransferase (r_1790)
   ATP + FMN + H+ => diphosphate + FAD  (mitochondrion)
   Genes: RHTO_00614
   Note: Included by getModelFromHomology

1235. formate transport (r_1794)
   formate [mitochondrion] => formate [cytoplasm]
   Note: Modeling reaction required for intercellular transport, gene unknown

1236. formate transport (r_1795)
   formate [extracellular] <=> formate [cytoplasm]
   Note: Modeling reaction required for intercellular transport, gene unknown

1237. GDP transport (r_1801)
   GDP [Golgi] <=> GDP [cytoplasm]
   Note: Modeling reaction required for intercellular transport, gene unknown

1238. GDP transport (r_1802)
   GDP [cytoplasm] <=> GDP [nucleus]
   Note: Modeling reaction required for intercellular transport, gene unknown

1239. glycerol-3-phosphate shuttle (r_1809)
   glycerol 3-phosphate [cytoplasm] <=> glycerol 3-phosphate [mitochondrion]
   Note: Modeling reaction required for intercellular transport, gene unknown

1240. glycerol 3-phosphate transport, mitochondrion-mitochondrial membrane (r_3958)
   glycerol 3-phosphate [mitochondrion] <=> glycerol 3-phosphate [mitochondrial membrane]
   Note: Modeling reaction required for intercellular transport, gene unknown

1241. phosphatidylglycerolphosphate synthase (1-18:0, 2-18:1), mitochondrial membrane (t_0443)
   CDP-diacylglycerol (1-18:0, 2-18:1) + glycerol 3-phosphate => 3-(3-sn-phosphatidyl)-sn-glycerol 1-phosphate (1-18:0, 2-18:1) + H+ + CMP  (mitochondrial membrane)
   Genes: RHTO_04998

1242. PGP phosphatase (1-18:0, 2-18:1), mitochondrial membrane (t_0455)
   3-(3-sn-phosphatidyl)-sn-glycerol 1-phosphate (1-18:0, 2-18:1) + H2O => phosphatidylglycerol (1-18:0, 2-18:1) + phosphate  (mitochondrial membrane)
   Genes: RHTO_07538

1243. CL synthase (1-18:0, 2-18:1, 3-18:0, 4-18:1), mitochondrial membrane (t_0478)
   CDP-diacylglycerol (1-18:0, 2-18:1) + phosphatidylglycerol (1-18:0, 2-18:1) => cardiolipin (1-18:0, 2-18:1, 3-18:0, 4-18:1) + H+ + CMP  (mitochondrial membrane)
   Genes: RHTO_02172

1244. CL (1-18:0, 2-18:1, 3-18:0, 4-18:1) phospholipase (1-position), mitochondrial membrane (t_0531)
   cardiolipin (1-18:0, 2-18:1, 3-18:0, 4-18:1) + H2O => monolysocardiolipin (2-18:1, 3-18:0, 4-18:1) + H+ + stearate  (mitochondrial membrane)

1245. stearate transport, mitochondrial membrane-cytoplasm (r_3679)
   stearate [mitochondrial membrane] <=> stearate [cytoplasm]
   Note: Modeling reaction required for intercellular transport, gene unknown

1246. octadecanoate (n-C18:0) transport (r_1236)
   stearate [cytoplasm] <=> stearate [peroxisome]
   Note: Modeling reaction required for intercellular transport, gene unknown

1247. octadecanoate (n-C18:0) transport (r_1981)
   stearate [extracellular] <=> stearate [cytoplasm]
   Note: Modeling reaction required for intercellular transport, gene unknown

1248. stearate transport, cytoplasm-ER membrane (r_3512)
   stearate [cytoplasm] <=> stearate [endoplasmic reticulum membrane]
   Note: Modeling reaction required for intercellular transport, gene unknown

1249. stearate transport, cell envelope-cytoplasm (r_3610)
   stearate [cell envelope] <=> stearate [cytoplasm]
   Note: Modeling reaction required for intercellular transport, gene unknown

1250. stearate [cytoplasm] SLIME rxn (r_3977)
   stearate => 0.28347 fatty acid backbone + 0.28448 C18:0 chain  (cytoplasm)
   Note: SLIME reaction

1251. CL (1-18:0, 2-18:1, 3-18:0, 4-18:1) phospholipase (3-position), mitochondrial membrane (t_0584)
   cardiolipin (1-18:0, 2-18:1, 3-18:0, 4-18:1) + H2O => monolysocardiolipin (1-18:0, 2-18:1, 4-18:1) + H+ + stearate  (mitochondrial membrane)

1252. cardiolipin (1-18:0, 2-18:1, 3-18:0, 4-18:1) SLIME rxn (t_1599)
   cardiolipin (1-18:0, 2-18:1, 3-18:0, 4-18:1) [mitochondrial membrane] => 1.462 cardiolipin backbone [mitochondrial membrane] + 0.56896 C18:0 chain [cytoplasm] + 0.56492 C18:1 chain [cytoplasm]

1253. cardiolipin transport (r_4061)
   cardiolipin backbone [mitochondrial membrane] => cardiolipin backbone [cytoplasm]
   Note: Modeling reaction required for intercellular transport, gene unknown

1254. CL synthase (1-18:1, 2-18:1, 3-18:0, 4-18:1), mitochondrial membrane (t_0479)
   CDP-diacylglycerol (1-18:1, 2-18:1) + phosphatidylglycerol (1-18:0, 2-18:1) => cardiolipin (1-18:1, 2-18:1, 3-18:0, 4-18:1) + H+ + CMP  (mitochondrial membrane)
   Genes: RHTO_02172

1255. CL (1-18:1, 2-18:1, 3-18:0, 4-18:1) phospholipase (1-position), mitochondrial membrane (t_0532)
   cardiolipin (1-18:1, 2-18:1, 3-18:0, 4-18:1) + H2O => monolysocardiolipin (2-18:1, 3-18:0, 4-18:1) + oleate + H+  (mitochondrial membrane)

1256. CL (1-18:1, 2-18:1, 3-18:0, 4-18:1) phospholipase (3-position), mitochondrial membrane (t_0585)
   cardiolipin (1-18:1, 2-18:1, 3-18:0, 4-18:1) + H2O => monolysocardiolipin (1-18:1, 2-18:1, 4-18:1) + H+ + stearate  (mitochondrial membrane)

1257. cardiolipin (1-18:1, 2-18:1, 3-18:0, 4-18:1) SLIME rxn (t_1610)
   cardiolipin (1-18:1, 2-18:1, 3-18:0, 4-18:1) [mitochondrial membrane] => 1.46 cardiolipin backbone [mitochondrial membrane] + 0.28448 C18:0 chain [cytoplasm] + 0.84738 C18:1 chain [cytoplasm]

1258. CL synthase (1-18:2, 2-18:1, 3-18:0, 4-18:1), mitochondrial membrane (t_0480)
   CDP-diacylglycerol (1-18:2, 2-18:1) + phosphatidylglycerol (1-18:0, 2-18:1) => cardiolipin (1-18:2, 2-18:1, 3-18:0, 4-18:1) + H+ + CMP  (mitochondrial membrane)
   Genes: RHTO_02172

1259. CL (1-18:2, 2-18:1, 3-18:0, 4-18:1) phospholipase (1-position), mitochondrial membrane (t_0533)
   cardiolipin (1-18:2, 2-18:1, 3-18:0, 4-18:1) + H2O => linoleate + monolysocardiolipin (2-18:1, 3-18:0, 4-18:1) + H+  (mitochondrial membrane)

1260. CL (1-18:2, 2-18:1, 3-18:0, 4-18:1) phospholipase (3-position), mitochondrial membrane (t_0586)
   cardiolipin (1-18:2, 2-18:1, 3-18:0, 4-18:1) + H2O => monolysocardiolipin (1-18:2, 2-18:1, 4-18:1) + H+ + stearate  (mitochondrial membrane)

1261. cardiolipin (1-18:2, 2-18:1, 3-18:0, 4-18:1) SLIME rxn (t_1613)
   cardiolipin (1-18:2, 2-18:1, 3-18:0, 4-18:1) [mitochondrial membrane] => 0.28044 C18:2 chain [cytoplasm] + 1.458 cardiolipin backbone [mitochondrial membrane] + 0.28448 C18:0 chain [cytoplasm] + 0.56492 C18:1 chain [cytoplasm]

1262. CL synthase (1-18:3, 2-18:1, 3-18:0, 4-18:1), mitochondrial membrane (t_0481)
   CDP-diacylglycerol (1-18:3, 2-18:1) + phosphatidylglycerol (1-18:0, 2-18:1) => cardiolipin (1-18:3, 2-18:1, 3-18:0, 4-18:1) + H+ + CMP  (mitochondrial membrane)
   Genes: RHTO_02172

1263. CL (1-18:3, 2-18:1, 3-18:0, 4-18:1) phospholipase (1-position), mitochondrial membrane (t_0534)
   cardiolipin (1-18:3, 2-18:1, 3-18:0, 4-18:1) + H2O => linolenate + monolysocardiolipin (2-18:1, 3-18:0, 4-18:1) + H+  (mitochondrial membrane)

1264. CL (1-18:3, 2-18:1, 3-18:0, 4-18:1) phospholipase (3-position), mitochondrial membrane (t_0587)
   cardiolipin (1-18:3, 2-18:1, 3-18:0, 4-18:1) + H2O => monolysocardiolipin (1-18:3, 2-18:1, 4-18:1) + H+ + stearate  (mitochondrial membrane)

1265. cardiolipin (1-18:3, 2-18:1, 3-18:0, 4-18:1) SLIME rxn (t_1623)
   cardiolipin (1-18:3, 2-18:1, 3-18:0, 4-18:1) [mitochondrial membrane] => 0.27843 C18:3 chain [cytoplasm] + 1.456 cardiolipin backbone [mitochondrial membrane] + 0.28448 C18:0 chain [cytoplasm] + 0.56492 C18:1 chain [cytoplasm]

1266. CL synthase (1-18:0, 2-18:2, 3-18:0, 4-18:1), mitochondrial membrane (t_0482)
   CDP-diacylglycerol (1-18:0, 2-18:2) + phosphatidylglycerol (1-18:0, 2-18:1) => cardiolipin (1-18:0, 2-18:2, 3-18:0, 4-18:1) + H+ + CMP  (mitochondrial membrane)
   Genes: RHTO_02172

1267. CL (1-18:0, 2-18:2, 3-18:0, 4-18:1) phospholipase (1-position), mitochondrial membrane (t_0535)
   cardiolipin (1-18:0, 2-18:2, 3-18:0, 4-18:1) + H2O => monolysocardiolipin (2-18:2, 3-18:0, 4-18:1) + H+ + stearate  (mitochondrial membrane)

1268. CL (1-18:0, 2-18:2, 3-18:0, 4-18:1) phospholipase (3-position), mitochondrial membrane (t_0588)
   cardiolipin (1-18:0, 2-18:2, 3-18:0, 4-18:1) + H2O => monolysocardiolipin (1-18:0, 2-18:2, 4-18:1) + H+ + stearate  (mitochondrial membrane)

1269. cardiolipin (1-18:0, 2-18:2, 3-18:0, 4-18:1) SLIME rxn (t_1602)
   cardiolipin (1-18:0, 2-18:2, 3-18:0, 4-18:1) [mitochondrial membrane] => 0.28044 C18:2 chain [cytoplasm] + 1.46 cardiolipin backbone [mitochondrial membrane] + 0.56896 C18:0 chain [cytoplasm] + 0.28246 C18:1 chain [cytoplasm]

1270. CL synthase (1-18:2, 2-18:2, 3-18:0, 4-18:1), mitochondrial membrane (t_0483)
   CDP-diacylglycerol (1-18:2, 2-18:2) + phosphatidylglycerol (1-18:0, 2-18:1) => cardiolipin (1-18:2, 2-18:2, 3-18:0, 4-18:1) + H+ + CMP  (mitochondrial membrane)
   Genes: RHTO_02172

1271. CL (1-18:2, 2-18:2, 3-18:0, 4-18:1) phospholipase (1-position), mitochondrial membrane (t_0536)
   cardiolipin (1-18:2, 2-18:2, 3-18:0, 4-18:1) + H2O => linoleate + monolysocardiolipin (2-18:2, 3-18:0, 4-18:1) + H+  (mitochondrial membrane)

1272. CL (1-18:2, 2-18:2, 3-18:0, 4-18:1) phospholipase (3-position), mitochondrial membrane (t_0589)
   cardiolipin (1-18:2, 2-18:2, 3-18:0, 4-18:1) + H2O => monolysocardiolipin (1-18:2, 2-18:2, 4-18:1) + H+ + stearate  (mitochondrial membrane)

1273. cardiolipin (1-18:2, 2-18:2, 3-18:0, 4-18:1) SLIME rxn (t_1617)
   cardiolipin (1-18:2, 2-18:2, 3-18:0, 4-18:1) [mitochondrial membrane] => 0.56088 C18:2 chain [cytoplasm] + 1.456 cardiolipin backbone [mitochondrial membrane] + 0.28448 C18:0 chain [cytoplasm] + 0.28246 C18:1 chain [cytoplasm]

1274. CL synthase (1-18:3, 2-18:2, 3-18:0, 4-18:1), mitochondrial membrane (t_0484)
   CDP-diacylglycerol (1-18:3, 2-18:2) + phosphatidylglycerol (1-18:0, 2-18:1) => cardiolipin (1-18:3, 2-18:2, 3-18:0, 4-18:1) + H+ + CMP  (mitochondrial membrane)
   Genes: RHTO_02172

1275. CL (1-18:3, 2-18:2, 3-18:0, 4-18:1) phospholipase (1-position), mitochondrial membrane (t_0537)
   cardiolipin (1-18:3, 2-18:2, 3-18:0, 4-18:1) + H2O => linolenate + monolysocardiolipin (2-18:2, 3-18:0, 4-18:1) + H+  (mitochondrial membrane)

1276. CL (1-18:3, 2-18:2, 3-18:0, 4-18:1) phospholipase (3-position), mitochondrial membrane (t_0590)
   cardiolipin (1-18:3, 2-18:2, 3-18:0, 4-18:1) + H2O => monolysocardiolipin (1-18:3, 2-18:2, 4-18:1) + H+ + stearate  (mitochondrial membrane)

1277. cardiolipin (1-18:3, 2-18:2, 3-18:0, 4-18:1) SLIME rxn (t_1627)
   cardiolipin (1-18:3, 2-18:2, 3-18:0, 4-18:1) [mitochondrial membrane] => 0.28044 C18:2 chain [cytoplasm] + 0.27843 C18:3 chain [cytoplasm] + 1.454 cardiolipin backbone [mitochondrial membrane] + 0.28448 C18:0 chain [cytoplasm] + 0.28246 C18:1 chain [cytoplasm]

1278. CL synthase (1-18:0, 2-18:3, 3-18:0, 4-18:1), mitochondrial membrane (t_0485)
   CDP-diacylglycerol (1-18:0, 2-18:3) + phosphatidylglycerol (1-18:0, 2-18:1) => cardiolipin (1-18:0, 2-18:3, 3-18:0, 4-18:1) + H+ + CMP  (mitochondrial membrane)
   Genes: RHTO_02172

1279. CL (1-18:0, 2-18:3, 3-18:0, 4-18:1) phospholipase (1-position), mitochondrial membrane (t_0538)
   cardiolipin (1-18:0, 2-18:3, 3-18:0, 4-18:1) + H2O => monolysocardiolipin (2-18:3, 3-18:0, 4-18:1) + H+ + stearate  (mitochondrial membrane)

1280. CL (1-18:0, 2-18:3, 3-18:0, 4-18:1) phospholipase (3-position), mitochondrial membrane (t_0591)
   cardiolipin (1-18:0, 2-18:3, 3-18:0, 4-18:1) + H2O => monolysocardiolipin (1-18:0, 2-18:3, 4-18:1) + H+ + stearate  (mitochondrial membrane)

1281. cardiolipin (1-18:0, 2-18:3, 3-18:0, 4-18:1) SLIME rxn (t_1607)
   cardiolipin (1-18:0, 2-18:3, 3-18:0, 4-18:1) [mitochondrial membrane] => 0.27843 C18:3 chain [cytoplasm] + 1.458 cardiolipin backbone [mitochondrial membrane] + 0.56896 C18:0 chain [cytoplasm] + 0.28246 C18:1 chain [cytoplasm]

1282. CL synthase (1-18:3, 2-18:3, 3-18:0, 4-18:1), mitochondrial membrane (t_0486)
   CDP-diacylglycerol (1-18:3, 2-18:3) + phosphatidylglycerol (1-18:0, 2-18:1) => cardiolipin (1-18:3, 2-18:3, 3-18:0, 4-18:1) + H+ + CMP  (mitochondrial membrane)
   Genes: RHTO_02172

1283. CL (1-18:3, 2-18:3, 3-18:0, 4-18:1) phospholipase (1-position), mitochondrial membrane (t_0539)
   cardiolipin (1-18:3, 2-18:3, 3-18:0, 4-18:1) + H2O => linolenate + monolysocardiolipin (2-18:3, 3-18:0, 4-18:1) + H+  (mitochondrial membrane)